EC 1.5.3.16: spermine oxidase (BRENDA) (part 2 of 3)
Reaction: spermine + O2 + H2O = spermidine + 3-aminopropanal + H2O2

Fiori, L.M.; Turecki, G. Genetic and epigenetic influences on expression of spermine synthase and spermine oxidase in suicide completers (2010), Int. J. Neuropsychopharmacol., 13, 725-736.
Organisms: Homo sapiens
Source tissue: brain
Application: medicine (alterations in the levels of spermine synthase SMS and spermine oxidase SMOX have previously been observed in brains of suicide completers. SMS and SMOX display several promoter haplotypes, without consistent effects of haplotype on expression levels in either the brain or in reporter gene assays performed in three different cell lines. There are no overall effects of epigenetic factors in determining expression, with the exception of a relationship between CpG methylation at one site in the promoter of SMOX and its expression in Brodmann area 8/9. The genetic and epigenetic factors examined in this study show little influence on the expression levels of SMS and SMOX)
Names used: SMOX

Stanic, I.; Facchini, A.; Borzi, R.; Stefanelli, C.; Flamigni, F. The polyamine analogue N1,N11-diethylnorspermine can induce chondrocyte apoptosis independently of its ability to alter metabolism and levels of natural polyamines (2009), J. Cell. Physiol., 219, 109-116.
Organisms: Homo sapiens
Activators (+): N1,N11-diethylnorspermine (polyamine analogue with clinical relevance as an experimental anticancer agent. Treatment of human C-28/I2 chondrocytes rapidly induces spermidine/spermine N1-acetyltransferase and spermine oxidase activities, and down-regulates ornithine decarboxylase. The treatment does not provoke cell death and caspase activation when given alone for 24 h, but causes a caspase-3 and -9 dependent apoptosis in chondrocytes further exposed to cycloheximide. The simultaneous addition of N1,N11-diethylnorspermine and cycloheximide rapidly increases caspase activity in C-28/I2 cells in the absence of spermidine/spermineN1-acetyltransferase and spermine oxidase induction or significant reduction of polyamine levels)
Source tissue: C-28/I2 cell; chondrocyte
Application: medicine (treatment of human C-28/I2 chondrocytes with polyamine analogue N1,N11-diethylnorspermine rapidly induces spermidine/spermine N1-acetyltransferase and spermine oxidase activities, and down-regulates ornithine decarboxylase. The treatment does not provoke cell death and caspase activation when given alone for 24 h, but causes a caspase-3 and -9 dependent apoptosis in chondrocytes further exposed to cycloheximide. The simultaneous addition of N1,N11-diethylnorspermine and cycloheximide rapidly increases caspase activity in C-28/I2 cells in the absence of spermidine/spermineN1-acetyltransferase and spermine oxidase induction or significant reduction of polyamine levels)

Fincato, P.; Moschou, P.N.; Spedaletti, V.; Tavazza, R.; Angelini, R.; Federico, R.; Roubelakis-Angelakis, K.A.; Tavladoraki, P. Functional diversity inside the Arabidopsis polyamine oxidase gene family (2010), J. Exp. Bot., 6, 1155-1168.
Organisms: Arabidopsis thaliana
Protein: PAO4 (Q8H191), PAO1 (Q9FNA2) (PAO4 (Q8H191): isoform PAO4; PAO1 (Q9FNA2): isoform PAO1)
Substrates and products: no substrate: spermidine. Comparative study of the catalytic properties of recombinant AtPAO1, AtPAO2, AtPAO3, and AtPAO4. All four enzymes strongly resemble their mammalian counterparts, being able to oxidize the common polyamines Spd and/or Spm through a polyamine backconversion pathway; spermidine is oxidized with very low efficiency. Comparative study of the catalytic properties of recombinant AtPAO1, AtPAO2, AtPAO3, and AtPAO4. All four enzymes strongly resemble their mammalian counterparts, being able to oxidize the common polyamines Spd and/or Spm through a polyamine backconversion pathway; N1-acetylspermine + O2 + H2O -> spermidine + 3-acetaminopropanal + H2O2; norspermine + O2 + H2O -> ? + H2O2; spermine + O2 + H2O -> spermidine + aminopropanal + H2O2; thermospermine + O2 + H2O -> ? + H2O2
KM: 0.02 mM for thermospermine (pH 8.0, temperature not specified in the publication); 0.047 mM for spermine (pH 7.5, temperature not specified in the publication); 0.12 mM for spermine (pH 8.0, temperature not specified in the publication); 0.47 mM for N1-acetylspermine (pH 8.0, temperature not specified in the publication); 0.9 mM for norspermine (pH 8.0, temperature not specified in the publication)
kcat: 0.014 s-1 for N1-acetylspermine (pH 7.5, temperature not specified in the publication); 0.1 s-1 for thermospermine (pH 7.5, temperature not specified in the publication); 0.2 s-1 for N1-acetylspermine (pH 8.0, temperature not specified in the publication); 0.45 s-1 for norspermine (pH 7.5, temperature not specified in the publication); 2.5 s-1 for spermine (pH 8.0, temperature not specified in the publication); 4.6 s-1 for spermine (pH 7.5, temperature not specified in the publication); 5.7 s-1 for thermospermine (pH 8.0, temperature not specified in the publication); 6.9 s-1 for norspermine (pH 8.0, temperature not specified in the publication)
kcat/KM: 0.43 mM-1 s-1 for N1-acetylspermine (pH 8.0, temperature not specified in the publication); 7.7 mM-1 s-1 for norspermine (pH 8.0, temperature not specified in the publication); 20.8 mM-1 s-1 for spermine (pH 8.0, temperature not specified in the publication); 285 mM-1 s-1 for thermospermine (pH 8.0, temperature not specified in the publication)
Names used: PAO4

Takahashi, Y.; Cong, R.; Sagor, G.H.; Niitsu, M.; Berberich, T.; Kusano, T. Characterization of five polyamine oxidase isoforms in Arabidopsis thaliana (2010), Plant Cell Rep., 29, 955-965.
Organisms: Arabidopsis thaliana
Protein: PAO4 (Q8H191), PAO1 (Q9FNA2) (PAO4 (Q8H191): PAO4; PAO1 (Q9FNA2): PAO1)
Substrates and products: no substrate: spermidine, N1-acetylspermine, norspermine; N1-acetylspermine + O2 + H2O -> spermidine + 3-acetaminopropanal + H2O2 (less than 10% of the activity with norspermine); norspermine + O2 + H2O -> ? + H2O2 (best substrate); spermine + O2 + H2O -> spermidine + aminopropanal + H2O2 (about 20% of the activity with norspermine); spermine + O2 + H2O -> spermidine + aminopropanal + H2O2 (bets substrate); thermospermine + O2 + H2O -> ? + H2O2 (about 10% of the activity with spermine); thermospermine + O2 + H2O -> ? + H2O2 (about 65% of the activity with norspermine)
Source tissue: flower; in the mature stage expression is ubiquitous with rather lower level in stem; root (expressed at higher level all over young seedlings including roots); seedling (expressed at higher level all over young seedlings including roots)
Names used: PAO4

Häkkinen, M.; Hyönen, M.; Auriola, S.; Casero Jr., R.; Vepsäläinen, J.; Khomutov, A.; Alhonen, L.; Keinänen, T. Metabolism of N-alkylated spermine analogues by polyamine and spermine oxidases (2010), Amino Acids, 38, 369-381.
Organisms: Homo sapiens
Substrates and products: SMO is capable of metabolizing several N-alkylated polyamine derivatives, substrate specificity, overview. N1-(3-Ethylaminopropyl)butane-1,4-diamine trihydrochloride is a poor substrate; N,N'-bis-(3-benzylaminopropyl)butane-1,4-diamine + O2 + H2O -> N-(3-aminopropyl)-N'-(3-benzylaminopropyl)butane-1,4-diamine + N1-(3-benzylaminopropyl)butane-1,4-diamine + H2O2 + ? (product: main products); N,N'-bis-(3-ethylaminopropyl)butane-1,4-diamine + O2 + H2O -> N1-(3-ethylaminopropyl)butane-1,4-diamine + H2O2 + ? (minor N4-endo cleavage pathways resulting in formation of EtDAP); N-(3-aminopropyl)-N-(3-ethylaminopropyl)butane-1,4-diamine + O2 + H2O -> spermine + H2O2 + ? (product: i.e. N,N'-bis-(3-aminopropyl)butane-1,4-diamine); N-(3-benzylaminopropyl)-N'-(3-ethylaminopropyl)butane-1,4-diamine + O2 + H2O -> N1-(3-ethylaminopropyl)butane-1,4-diamine + H2O2 + ?; N1-acetylspermine + O2 + H2O -> spermidine + 3-acetamidopropanal + H2O2 (the ethyl substituent that retains the amine as positively charged, strongly accelerates the reaction velocity)
Cofactors: FAD
Inhibitors (-): N1,N4-bis(2,3-butadienyl)-1,4 butanediamine (i.e. MDL72527); spermidine
Function: metabolism (SMO is a key enzyme of polyamine catabolism, metabolism of N-alkylated spermine analogues by polyamine and spermine oxidases, overview)
Expression: no induction of SMO activity by N-alkylated polyamine analogues
Source tissue: DU-145 cell
Subunits: x * 68000
Molecular weight: 68000 Da (x * 68000)
pH optimum: 8 (assay at)
Names used: SMO
Temperature Optimum [Ā°C]: 37 (assay at)

Cervelli, M.; Amendola, R.; Polticelli, F.; Mariottini, P. Spermine oxidase: ten years after (2012), Amino Acids, 42, 441-450.
Organisms: Homo sapiens, Mus musculus
Protein: splice variant isozymes SMO1 and SMO5 [Homo sapiens]; splice variant isozymes SMOalpha and SMOmu [Mus musculus]
Natural substrates and products: spermine + O2 + H2O -> spermidine + 3-aminopropanal + H2O2 (the enzyme specifically oxidizes spermine) [Mus musculus, Homo sapiens]
Substrates and products: spermine + O2 + H2O -> spermidine + 3-aminopropanal + H2O2 [Mus musculus, Homo sapiens]
Cofactors: FAD (flavoprotein) [Mus musculus]; flavin (flavoprotein) [Homo sapiens]
Inhibitors (-): 1,12-diaminododecane [Mus musculus]; bis(ethyl)norspermine [Mus musculus]; guazatine [Mus musculus]; poor inhibition by 1,8-diaminooctane [Mus musculus]; N-prenylagmatine [Mus musculus]; N1,N4-bis(2,3-butadienyl)-1,4-butanediamine (i.e. MDL72527) [Mus musculus]; N1-ethyl-N11-(cyclopropyl)-methyl-4,8-diazaundecane [Mus musculus]
Ki: 0.0004 mM for guazatine (isozyme SMOalpha, pH 8.0, temperature not specified in the publication) [Mus musculus]; 0.046 mM for N-prenylagmatine (isozyme SMOalpha, pH 8.0, temperature not specified in the publication) [Mus musculus]; 0.063 mM for N1,N4-bis(2,3-butadienyl)-1,4-butanediamine (isozyme SMOalpha, pH 8.0, temperature not specified in the publication) [Mus musculus]; 0.085 mM for N1-ethyl-N11-(cyclopropyl)-methyl-4,8-diazaundecane (isozyme SMOalpha, pH 8.0, temperature not specified in the publication) [Mus musculus]; 0.38 mM for bis(ethyl)norspermine (isozyme SMOalpha, pH 8.0, temperature not specified in the publication) [Mus musculus]; 1 mM for 1,12-diaminododecane (isozyme SMOalpha, pH 8.0, temperature not specified in the publication) [Mus musculus]
KM: 0.09 mM for spermine (isozyme SMOalpha, pH 8.0, temperature not specified in the publication) [Mus musculus]
kcat: 4.5 s-1 for spermine (isozyme SMOalpha, pH 8.0, temperature not specified in the publication) [Mus musculus]
Function: evolution (isozyme SMOalpha displays a significant sequence similarity with the structurally characterized polyamine oxidase from maize) [Mus musculus]; malfunction (decreased expression of SMO is observed in brains of suicide completers. SMO dysregulation can alter polyamine homeostasis affecting polyamine catabolism, which has been observed to be often associated with several disease states. The late induction of SMO correlates very well with Spm increase in the ipsilateral injured regions compared to equivalent controlateral regions, suggesting that SMO activity might be elevated at later times post-injury. Spermine oxidation may also be considered a source of secondary tissue damage, increased inflammation and apoptotic cell death in the injured brain) [Homo sapiens]; malfunction (SMO dysregulation can alter polyamine homeostasis affecting polyamine catabolism, which has been observed to be often associated with several disease states) [Mus musculus]; metabolism (the enzyme is essential for polyamine homeostasis, which is mandatory for cellular life) [Mus musculus, Homo sapiens]; molecular modelling of SMOalpha three-dimensional structure, active site residues are His82 and Tyr482. The substrate is bound in the correct position to undergo oxidation through a series of electrostatic interactions involving the substrate amino groups and the protein residues His82, Gln200, Glu224, Tyr482, and Ser527, overview [Mus musculus]; physiological function (the oxidative products of SMO activity are spermidine, and the reactive oxygen species H2O2 and the aldehyde 3-aminopropanal each with the potential to produce cellular damages and pathologies. The SMO substrate Spm is a tetramine that plays mandatory roles in several cell functions, such as DNA synthesis, cellular proliferation, modulation of ion channels function, cellular signaling, nitric oxide synthesis and inhibition of immune responses. The enzyme participates in drug response, apoptosis, etiology of several pathological conditions, including cancer, SMO expression appears to be regulated predominantly at the transcriptional level and by messenger RNA stabilization. SMO substrate spermine has an important role in brain functions, since intracellular spermine is responsible for intrinsic gating and rectification of strong inward rectifier K+ channels by directly plugging the ion channel pore. That way, intracellular spermine can also cause inward rectification at some subtypes of alpha-amino-3-hydroxy-5-methyl-4-isoxazole-propionic acid and kainate Ca2+-permeable receptors in the central nervous system) [Mus musculus, Homo sapiens]
Expression: up-regulated (SMO is a highly inducible enzyme by a variety of stressful stimuli, including several antitumor polyamine analogues. Tumor-necrosis factor-alpha can induce H2O2 production via SMO gene upregulation) [Mus musculus, Homo sapiens]
Localisation: cytoplasm (isozymes SMO1 and SMO5) [Homo sapiens]; cytoplasm (isozymes SMOalpha and SMOmu) [Mus musculus]; nucleus (isozyme SMOmu) [Mus musculus]; nucleus (isozymes SMO1 and SMO5) [Homo sapiens]
Source tissue: brain [Mus musculus, Homo sapiens]; C2C12 cell [Mus musculus]; myoblast [Mus musculus]
pH optimum: 8 (isozyme SMOalpha) [Mus musculus]
Cloning: isozymes SMOalpha and SMOmu, exon structures of murine SMO splice variants, overview [Mus musculus]
Names used: SMO [Mus musculus, Homo sapiens]

Moriya, S.; Iwasaki, K.; Samejima, K.; Takao, K.; Kohda, K.; Hiramatsu, K.; Kawakita, M. A mass spectrometric method to determine activities of enzymes involved in polyamine catabolism (2012), Anal. Chim. Acta, 748, 45-52.
Organisms: Homo sapiens
Natural substrates and products: spermine + O2 + H2O -> spermidine + 3-aminopropanal + H2O2
Substrates and products: assay method development and validation, evaluation of quantitative determination of reaction products, overview
Inhibitors (-): N1,N4-bis(2,3-butadienyl)-1,4-butanediamine (i.e. MDL72527, partial inhibition)
Function: metabolism (the enzyme is involved in polyamine catabolic pathways, overview); method development for determination of polyamines and acetylpolyamines in the polyamine catabolic pathway creating heptafluorobutyryl derivatives of the compounds for TOF and hybrid tandem mass spectrometry, overview
Source tissue: commercial preparation
pH optimum: 9 (assay at)
Temperature optimum: 37 °C (assay at)
Cloning: expression in HEK-293 cells
Names used: SMO

Takao, K.; Shirahata, A.; Samejima, K.; Casero, R.A.; Igarashi, K.; Sugita, Y. Pentamines as substrate for human spermine oxidase (2013), Biol. Pharm. Bull., 36, 407-411.
Organisms: Homo sapiens
Protein: gene hSMO
Natural substrates and products: spermine + O2 + H2O -> spermidine + 3-aminopropanal + H2O2
Substrates and products: 1,16-diamino-4,8,13-triazahexadecane pentahydrochloride + O2 + H2O -> ?; substrate activities of human spermine oxidase with various linear polyamines, overview. N1-acetyl-spermine is a poor substrate. H2O2 is measured by a HPLC method that analyzed fluorescent dimers derived from the oxidation of homovanillic acid in the presence of horseradish peroxidase; N1-ethyl-spermine + O2 + H2O -> spermidine + N-ethyl-3-aminopropanal + H2O2 (good substrate); spermine + O2 + H2O -> spermidine + 3-aminopropanal + H2O2 (preferred substrate)
Inhibitors (-): N1,N4-bis(2,3-butadienyl)-1,4 butanediamine (i.e. MDL72527)
KM: Michaelis-Menten kinetics, overview
Localisation: cytosol; nucleus
pH optimum: 9 (assay at)
pH range: 7-9 (the activity markedly decreases from pH 9.0 to pH 7.0)
Temperature optimum: 37 °C (assay at)
Cloning: gene hSMO, expression in Escherichia coli strain BL21(DE3)
Names used: SMO; Spm oxidase

Capone, C.; Cervelli, M.; Angelucci, E.; Colasanti, M.; Macone, A.; Mariottini, P.; Persichini, T. A role for spermine oxidase as a mediator of reactive oxygen species production in HIV-Tat-induced neuronal toxicity (2013), Free Radic. Biol. Med., 63, 99-107.
Organisms: Homo sapiens
Natural substrates and products: spermine + O2 + H2O -> spermidine + 3-aminopropanal + H2O2
Activators (+): HIV-1 Tat (Tat-induced SMO activation, involving the polyamine-sensitive subtype of the NMDA receptor, the activation is completely prevented by the NMDAR antagonist MK-801. Mechanism, overview)
Function: physiological function (spermine oxidase plays a role as a mediator of reactive oxygen species production in HIV-Tat-induced neuronal toxicity. HIV-1 Tat protein is found to induce reactive oxygen species production and to affect cell viability in SH-SY5Y cells, these effects being mediated by spermine oxidase. Pretreatment of cells with N-acetylcysteine, a scavenger of H2O2, and with MK-801 is able to completely inhibit reactive oxygen species formation and to restore cell viability, overview)
Expression: up-regulated (ability of Tat to upregulate the activity of spermine oxidase, the polyamine catabolic enzyme that specifically oxidizes spermine, with the production of spermidine, H2O2, and 3-aminopropanal, through stimulation of the NMDA receptor, mechanism, overview)
Source tissue: brain; neuroblastoma cell; SH-SY5Y cell
Names used: SMO

Hong, S.K.; Chaturvedi, R.; Piazuelo, M.B.; Coburn, L.A.; Williams, C.S.; Delgado, A.G.; Casero, R.A.; Schwartz, D.A.; Wilson, K.T. Increased expression and cellular localization of spermine oxidase in ulcerative colitis and relationship to disease activity (2010), Inflamm. Bowel Dis., 16, 1557-1566.
Organisms: Homo sapiens
Natural substrates and products: spermine + O2 + H2O -> spermidine + 3-aminopropanal + H2O2
Function: physiological function (involvement of SMO in gastritic mucosal inflammation, SMO expression is increased in human prostate cancer and prostate intraepithelial neoplasia tissues. Polyamines are ubiquitous, polycationic alkylamines that are essential for eukaryotic cell growth and differentiation, and play an important role in inflammation-induced carcinogenesis. Increased expression and cellular localization of spermine oxidase in ulcerative colitis and relationship to disease activity)
Expression: up-regulated (increased expression of spermine oxidase in ulcerative colitis and in prostate cancer and prostate intraepithelial neoplasia tissues. SMO expression is upregulated in gastritis tissues from patients with Helicobacter pylori infection, it is upregulated in both macrophages and epithelial cells)
Localisation: cytosol
Source tissue: epithelial cell; macrophage; mononuclear cell (mononuclear inflammatory cells); immunohistochemic detection of enzyme expression in different tissue during inflammation, overview; stomach
Names used: SMO

Fincato, P.; Moschou, P.N.; Spedaletti, V.; Tavazza, R.; Angelini, R.; Federico, R.; Roubelakis-Angelakis, K.A.; Tavladoraki, P. Functional diversity inside the Arabidopsis polyamine oxidase gene family (2011), J. Exp. Bot., 62, 1155-1168.
Organisms: Arabidopsis thaliana, Arabidopsis thaliana Columbia-0
Natural substrates and products: spermine + O2 + H2O -> spermidine + 3-aminopropanal + H2O2 [Arabidopsis thaliana]
Substrates and products: no oxidation activity with spermidine [Arabidopsis thaliana]; N1-acetylspermidine + O2 + H2O -> putrescine + 3-acetamidopropanal + H2O2 [Arabidopsis thaliana]; N1-acetylspermine + O2 + H2O -> spermidine + 3-acetamidopropanal + H2O2 [Arabidopsis thaliana]; norspermine + O2 + H2O -> ? [Arabidopsis thaliana]; thermospermine + O2 + H2O -> ? [Arabidopsis thaliana]
Cofactors: FAD (dependent on) [Arabidopsis thaliana]
Inhibitors (-): guazatine [Arabidopsis thaliana]
KM: Michaelis-Menten kinetics [Arabidopsis thaliana]; 0.12 mM for spermine (pH 8.0, 25°C, recombinant AtPAO1) [Arabidopsis thaliana]; 0.47 mM for N1-acetylspermine (pH 8.0, 25°C, recombinant AtPAO1) [Arabidopsis thaliana]; 5.7 mM for thermospermine (pH 8.0, 25°C, recombinant AtPAO1) [Arabidopsis thaliana]; 6.9 mM for norspermine (pH 8.0, 25°C, recombinant AtPAO1) [Arabidopsis thaliana]
kcat: 0.02 s-1 for thermospermine (pH 8.0, 25°C, recombinant AtPAO1) [Arabidopsis thaliana]; 0.09 s-1 for norspermine (pH 8.0, 25°C, recombinant AtPAO1) [Arabidopsis thaliana]; 0.2 s-1 for N1-acetylspermine (pH 8.0, 25°C, recombinant AtPAO1) [Arabidopsis thaliana]; 2.5 s-1 for spermine (pH 8.0, 25°C, recombinant AtPAO1) [Arabidopsis thaliana]
Function: evolution (AtPAO2-AtPAO4 form a subfamily of polyamine oxidases different from AtPAO1, overview) [Arabidopsis thaliana]
pH optimum: 8 [Arabidopsis thaliana]
Temperature optimum: 25 °C (assay at) [Arabidopsis thaliana]
Cloning: AtPAO1, DNA and amino acid sequence determination and analysis, intron/exon organization, sequence comparisons, expression of His6-tagged enzyme in Escherichia coli, expression of GFP-tagged AtPAO3 in Arabidopsis thaliana plants using the Agrobacterium tumefaciens (strain C58C1)-mediated floral dip transformation method [Arabidopsis thaliana]
Names used: AtPAO1 [Arabidopsis thaliana]

Cervelli, M.; Salvi, D.; Polticelli, F.; Amendola, R.; Mariottini, P. in the evolutionary framework of spermine oxidase (2013), J. Mol. Evol., 76, 365-370.
Organisms: Homo sapiens, Mus musculus, vertebrata
Protein: gene SMOX, splice variant isozymes SMO1 and SMO5 [Homo sapiens]; Smox (Q99K82) (gene SMOX, splice variant isozymes SMOalpha and SMOmu) [Mus musculus]; gene SMOX [vertebrata]
Natural substrates and products: spermine + O2 + H2O -> spermidine + 3-aminopropanal + H2O2 [Homo sapiens, vertebrata, Mus musculus]
Substrates and products: 1,16-diamino-4,8,13-triazahexadecane + O2 + H2O -> ? (increased activity compared to spermine) [Homo sapiens]; significant activity of this enzyme also on other linear tetramines (i.e. homospermine and N-butylated spermine) and, more importantly, on linear pentamines [Homo sapiens]; N1-acetylspermine + O2 + H2O -> spermidine + N-acetyl-3-aminopropanal + H2O2 (low activity) [Homo sapiens, Mus musculus]; spermine + O2 + H2O -> spermidine + 3-aminopropanal + H2O2 (the enzyme is highly specific for spermine as substrate) [Mus musculus]
Cofactors: FAD (dependent on) [Homo sapiens, vertebrata, Mus musculus]
KM: 0.09 mM for spermine (isozyme SMOalpha, pH 8.0, temperature not specified in the publication) [Mus musculus]; 0.19 mM for spermine (isozyme SMO1, pH 8.0, temperature not specified in the publication) [Homo sapiens]
kcat: 4.5 s-1 for spermine (isozyme SMOalpha, pH 8.0, temperature not specified in the publication) [Mus musculus]; 6.6 s-1 for spermine (isozyme SMO1, pH 8.0, temperature not specified in the publication) [Homo sapiens]
kcat/KM: 0.8 mM-1 s-1 for N1-acetylspermine (isozyme SMO1, pH 8.0, temperature not specified in the publication) [Homo sapiens]; 37 mM-1 s-1 for N1-acetylspermine (pH 8.0, temperature not specified in the publication) [Mus musculus]
Function: evolution (phylogenetic analysis and structure-function relationships of spermine oxidases among vertebrates, overview. Polar residues (His82, Gln200, Glu224, Tyr482, Ser527, Thr528) and hydrophobic residues (Trp80 and Trp427), hypothesized to bind spermine in the correct position, are strictly conserved in all SMOs) [Homo sapiens, Mus musculus]; evolution (phylogenetic analysis and structure-function relationships of spermine oxidases among vertebrates, ubiquitous occurrence of these SMO isoforms in placental mammals, overview. Polar residues (His82, Gln200, Glu224, Tyr482, Ser527, Thr528) and hydrophobic residues (Trp80 and Trp427), hypothesized to bind spermine in the correct position, are strictly conserved in all SMOs) [vertebrata]; in human SMO1, the active site is characterized by a negatively charged specificity pocket, formed by residues Glu216 and Ser218, which allows binding of Spm, possessing a protonated primary amino group, but negatively selects N1-acetyl-spermine in which the corresponding group is neutral and possesses a hydrophobic methyl group [Homo sapiens]
Localisation: cytoplasm (isozymes SMOalpha and SMOmu) [Homo sapiens, Mus musculus]; nucleus (isozyme SMOmu) [Homo sapiens, Mus musculus]
Source tissue: brain [Homo sapiens, Mus musculus]
Cloning: gene SMOX, phylogenetic analysis [Homo sapiens, vertebrata, Mus musculus]
Names used: SMO [Homo sapiens, vertebrata, Mus musculus]

Bongers, K.S.; Fox, D.K.; Kunkel, S.D.; Stebounova, L.V.; Murry, D.J.; Pufall, M.A.; Ebert, S.M.; Dyle, M.C.; Bullard, S.A.; Dierdorff, J.M.; Adams, C.M. Spermine oxidase maintains basal skeletal muscle gene expression and fiber size and is strongly repressed by conditions that cause skeletal muscle atrophy (2015), Am. J. Physiol. Endocrinol. Metab., 308, E144-E158 .
Organisms: Mus musculus
Protein: Smox (Q99K82)
Cofactors: FAD
Function: malfunction (reduced spermine oxidase expression may contribute to muscle atrophy during a variety of stress conditions, including immobilization, denervation, fasting, and aging); physiological function (spermine oxidase as an important positive regulator of muscle gene expression and fiber size)
Source tissue: skeletal muscle
Application: medicine (spermine oxidase is an important positive regulator of muscle fiber size whose expression is strongly downregulated by conditions that cause muscle atrophy. This reduction in spermine oxidase enables the atrophy process and represents a potential target for therapeutic intervention)

Chaturvedi, R.; Asim, M.; Barry, D.P.; Frye, J.W.; Casero, R.A.; Wilson, K.T. Spermine oxidase is a regulator of macrophage host response to Helicobacter pylori enhancement of antimicrobial nitric oxide generation by depletion of spermine (2014), Amino Acids, 46, 531-542 .
Organisms: Homo sapiens, Mus musculus
Protein: SMOX (Q9NWM0) [Homo sapiens]; Smox (Q99K82) [Mus musculus]
Natural substrates and products: spermine + O2 + H2O -> spermidine + 3-aminopropanal + H2O2 (the enzyme is a regulator of macrophage host response to Helicobacter pylori. It enhances antimicrobial nitric oxide generation by depletion of spermine) [Mus musculus, Homo sapiens]
Substrates and products: spermine + O2 + H2O -> spermidine + 3-aminopropanal + H2O2 [Mus musculus, Homo sapiens]
Function: physiological function (the enzyme is a regulator of macrophage host response to Helicobacter pylori. It enhances antimicrobial nitric oxide generation by depletion of spermine) [Mus musculus, Homo sapiens]
Source tissue: macrophage [Mus musculus]; U-937 cell (monocytic cell line) [Homo sapiens]

Cervelli, M.; Leonetti, A.; Cervoni, L.; Ohkubo, S.; Xhani, M.; Stano, P.; Federico, R.; Polticelli, F.; Mariottini, P.; Agostinelli, E. Stability of spermine oxidase to thermal and chemical denaturation comparison with bovine serum amine oxidase (2016), Amino Acids, 48, 2283-2291 .
Organisms: Mus musculus
Protein: Smox (Q99K82)
Substrates and products: spermine + O2 + H2O -> spermidine + 3-aminopropanal + H2O2
Cofactors: FAD
KM: 0.02 mM for spermine (mutant enzyme deprived of all but two cysteine residues (C263/C429), pH 8.3, 25°C); 0.09 mM for spermine (wild-type enzyme, pH 8.3, 25°C)
kcat: 0.32 s-1 for spermine (mutant enzyme deprived of all but two cysteine residues (C263/C429), pH 8.3, 25°C); 3.5 s-1 for spermine (wild-type enzyme, pH 8.3, 25°C)
kcat/KM: 16 mM-1 s-1 for spermine (mutant enzyme deprived of all but two cysteine residues (C263/C429), pH 8.3, 25°C); 50 mM-1 s-1 for spermine (wild-type enzyme, pH 8.3, 25°C)
Variants: a mutant enzyme deprived of all but two cysteine residues (C263/C429) results in a monomeric enzyme species. The mutant enzyme is less stable than the wild type. Is activity decreased by about 90% after 1 day from the preparation, and storage at 6°C or -20°C
Subunits: dimer (homodimeric and monomeric enzyme forms are catalytically active); monomer (homodimeric and monomeric enzyme forms are catalytically active. A mutant enzyme deprived of all but two cysteine residues (C263/C429) results in a monomeric enzyme species)
Thermal stability: 62.8 °C (Tm-value); 100 °C (thermal denaturation is irreversible after heating to 100°C)
Storage: -20°C, activity decreased by about 90% after 1 day, mutant enzyme deprived of all but two cysteine residues (C263/C429); 6°C, activity decreased by about 90% after 1 day, mutant enzyme deprived of all but two cysteine residues (C263/C429)
Cloning: expressed in Escherichia coli BL21 DE3
Names used: SMOX

Cervelli, M.; Angelucci, E.; Stano, P.; Leboffe, L.; Federico, R.; Antonini, G.; Mariottini, P.; Polticelli, F. The Glu216/Ser218 pocket is a major determinant of spermine oxidase substrate specificity (2014), Biochem. J., 461, 453-459 .
Organisms: Mus musculus
Protein: Smox (Q99K82)
Substrates and products: N1-acetylspermine + O2 + H2O -> spermidine + 3-acetamidopropanal + H2O2 (mutation E216L/S218A endows the enzyme with N1-acetylspermine oxidase activity); spermine + O2 + H2O -> spermidine + 3-aminopropanal + H2O2
Variants: E216L/S218A (mutation E216L/S218A endows the enzyme with N1-acetylspermine oxidase activity)
Names used: MmSMO

Moriya, S.S.; Miura, T.; Takao, K.; Sugita, Y.; Samejima, K.; Hiramatsu, K.; Kawakita, M. Development of irreversible inactivators of spermine oxidase and N1-acetylpolyamine oxidase (2014), Biol. Pharm. Bull., 37, 475-480 .
Organisms: Homo sapiens
Protein: SMOX (Q9NWM0)
Natural substrates and products: spermine + O2 + H2O -> spermidine + 3-aminopropanal + H2O2 (the enzyme is involved in polyamine catabolism. Highly inducible enzyme that catalyzes the oxidative cleavage of spermine to form spermidine, 3-aminopropanal, and hydrogen peroxide)
Substrates and products: spermine + O2 + H2O -> spermidine + 3-aminopropanal + H2O2
Inhibitors (-): N-(3-aminopropyl)-N-2,3-butadienyl-1,4-butanediamine (potent inhibition); N-[3-(2,3-butadienylamino)propyl]-1,4-butanediamine (moderate inhibition)
Function: metabolism (the enzyme is involved in polyamine catabolism)
pH optimum: 9 (assay at)
Temperature optimum: 37 °C (assay at)
Cloning: expressed in HEK 293 cells
Names used: SMO

Sagor, G.H.; Inoue, M.; Kim, D.W.; Kojima, S.; Niitsu, M.; Berberich, T.; Kusano, T. The polyamine oxidase from lycophyte Selaginella lepidophylla (SelPAO5), unlike that of angiosperms, back-converts thermospermine to norspermidine (2015), FEBS Lett., 589, 3071-3078 .
Organisms: Selaginella lepidophylla
Protein: A0A0M3VGH5
Substrates and products: spermine + O2 + H2O -> spermidine + 3-aminopropanal + H2O2 (at pH 8.0, the substrate preference in decreasing order is as follows: spermine / thermospermine, N1-acetylspermine, norspermine, spermidine. At pH 7.0, the substrate preference in decreasing order is as follows: thermospermine, norspermine, spermine, N1-acetylspermine, spermidine)
Expression: down-regulated (expression is down-regulated by dehydration stress); up-regulated (expression is up-regulated by thermospermine treatment)
pH optimum: 8 (substrate: spermine)
Temperature optimum: 30 °C (substrate: spermine)
Cloning: production of recombinant SelPAO5 protein in Escherichia coli
Names used: SelPAO5

Ceci, R.; Duranti, G.; Leonetti, A.; Pietropaoli, S.; Spinozzi, F.; Marcocci, L.; Amendola, R.; Cecconi, F.; Sabatini, S.; Mariottini, P.; Cervelli, M. Adaptive responses of heart and skeletal muscle to spermine oxidase overexpression Evaluation of a new transgenic mouse model (2017), Free Radic. Biol. Med., 103, 216-225 .
Organisms: Mus musculus
Protein: Smox (Q99K82)
Natural substrates and products: spermine + O2 + H2O -> spermidine + 3-aminopropanal + H2O2 (the enzyme is involved in cell drug response, apoptosis, and in the etiology of several pathologies, including cancer. The Total-Smox line is a genetic model useful to deepen the knowledge on the role of spermine oxidase in muscle atrophy and muscular pathological conditions like dystrophy)
Substrates and products: spermine + O2 + H2O -> spermidine + 3-aminopropanal + H2O2
Function: physiological function (the enzyme is involved in cell drug response, apoptosis, and in the etiology of several pathologies, including cancer. The Total-Smox line is a genetic model useful to deepen the knowledge on the role of spermine oxidase in muscle atrophy and muscularpathological conditions like dystrophy)
Source tissue: brain; heart; intestine; liver; lung